bone morphogenetic protein 10 (BMP10)
Organism: Homo sapiens

Receptors in cell-cell communication lists:
- BMPR 1A/1B/2: listed by Kirouac 2010